MNXR129547: orotate phosphoribosyltransferase

Reaction: orotidine 5'-phosphate + phosphonoformate = 5-Phospho-alpha-D-ribose 1-phosphonoformate + orotate
Not balanced or not checked.
Compounds:
- orotidine 5'-phosphate (MNXM1103557; chebi:57538), C10H10N2O11P, charge -3, SMILES O=C1C=C(C(=O)[O-])N([C@@H]2O[C@H](COP(=O)([O-])[O-])[C@@H](O)[C@H]2O)C(=O)N1
- phosphonoformate (MNXM5274; chebi:91254), CHO5P, charge -2, SMILES [H]OP(=O)([O-])C(=O)[O-]
- 5-Phospho-alpha-D-ribose 1-phosphonoformate (MNXM166572; sabiorkM:25103)
- orotate (MNXM235; chebi:30839), C5H3N2O4, charge -1, SMILES O=C1C=C(C(=O)[O-])NC(=O)N1
EC numbers: 2.4.2.10 (orotate phosphoribosyltransferase)

The same reaction in each source database:
- SABIO-RK 10239: Orotidine 5'-phosphate + Phosphonoformate = Orotate + 5-Phospho-alpha-D-ribose 1-phosphonoformate
